Pathway figure: Signal transduction pathways regulated by RIT1
Paper: The molecular functions of RIT1 and its contribution to human disease. Richard Van, et al. Biochem J. ;477(15):2755-2770. PMC7787054, F3
Text mining of the figure suggests these Homo sapiens genes: RIT1, CDC42, RAC1, PAK1, BAD, PDK1, HIF1A, RGL3, RALB, RALA, GRB2, EGF, IFNG, NGF, IGF1, CUL3, LZTR1
Text mining of the figure suggests these Mus musculus genes: Rit1, Cdc42, Rac1, Pak1, Bad, ac, Pdk1, Hif1a, Rgl3, Ralb, Rala, Grb2, Egf, Ifng, Ngf, Igf1, Cul3, Lztr1

Caption: RIT1 is activated in response to certain growth factors, reactive oxygen species, hypoxia, and activating pathogenic mutations. It is negatively regulated by the LZTR1/CUL3 degradation complex and positively regulated by EPAC. GTP-loaded RIT1 activates the RAF/MEK/ERK signaling cascade, the RAL GEF RGL3, PI3K/AKT pathway, and Actin dynamics. The functions of RIT1 are likely to be cell-type dependent but appear to regulate cell survival.
